Relations between molecules in a Homo sapiens pathway from NCI Pathway Interaction Database.
These relations were computed from reaction records, so a cited paper may support only one of the underlying steps.

- Each of KPNA2, NUP153 changes the state of SMAD2 [PMID 12191473, 12592392]; SMAD3 [PMID 11294908, 12592392, 12917407]; SMAD4 [PMID 11294908, 12191473, 12592392, 12917407].
- KPNB1 changes the state of SMAD3, SMAD4 [PMID 11294908, 12592392, 12917407].
- MAPK1 changes the state of SMAD2 [PMID 9620846, 10197981, 10934479, 11294908, 12193595, 12592392 and 19 more]; SMAD3 [PMID 9380693, 10197981, 10934479, 11294908, 12193595, 12592392 and 25 more].
- MAPK3 changes the state of SMAD2 [PMID 9620846, 10197981, 10934479, 11294908, 12193595, 12592392 and 43 more]; SMAD3 [PMID 10197981, 10934479, 11294908, 12193595, 12592392, 16156666 and 6 more].
- NUP214 changes the state of SMAD2 [PMID 12191473, 12592392]; SMAD3 [PMID 11294908, 12592392, 12917407]; SMAD4 [PMID 8653785, 9136927, 11294908, 12191473, 12592392, 12917407 and 1 more].
- PPM1A changes the state of SMAD2, SMAD3 [PMID 16751101].
- Each of CALM1, CALM2, CALM3 controls phosphorylation of SMAD2 [PMID 9620846, 12193595, 17035229].
- Each of CTDSP1, CTDSP2, CTDSPL controls phosphorylation of SMAD2 [PMID 9620846, 12193595, 17035229]; SMAD3 [PMID 10197981, 17035229].
- MAP3K1 controls phosphorylation of SMAD2 [PMID 10085121].
- MAPK1 controls phosphorylation of SMAD2 [PMID 9620846, 10197981, 12193595, 15520018, 16156666, 17035229 and 13 more]; SMAD3 [PMID 9380693, 10197981, 12193595, 15241418, 15520018, 16156666 and 19 more].
- MAPK3 controls phosphorylation of SMAD2 [PMID 9620846, 10197981, 12193595, 15520018, 16156666, 17035229 and 37 more]; SMAD3 [PMID 10197981, 12193595, 16156666, 17035229, 27153775, 29577978].
- PPM1A controls phosphorylation of SMAD2, SMAD3 [PMID 16751101].
- Each of KPNA2, NUP153 controls transport of SMAD2 [PMID 12191473, 12592392]; SMAD3 [PMID 11294908, 12592392, 12917407]; SMAD4 [PMID 11294908, 12191473, 12592392, 12917407].
- KPNB1 controls transport of SMAD3, SMAD4 [PMID 11294908, 12592392, 12917407].
- NUP214 controls transport of SMAD2 [PMID 12191473, 12592392]; SMAD3 [PMID 11294908, 12592392, 12917407]; SMAD4 [PMID 8653785, 9136927, 11294908, 12191473, 12592392, 12917407 and 1 more].
- Found in complexes with one another: PIAS4, SMAD4, UBE2I.
- Found in complexes with one another: SMAD2, SMAD4 [PMID 9389648, 10199400, 11752591, 14681455, 15871923, 16123801 and 5 more].
- Found in complexes with one another: SMAD3, SMAD4 [PMID 9732876, 10220381, 10575014, 10942775, 11432852, 11752591 and 11 more].
- Found in complexes with one another: SMAD4, TGFBRAP1.

Genes (20): CALM1, CALM2, CALM3, CTDSP1, CTDSP2, CTDSPL, KPNA2, KPNB1, MAP3K1, MAPK1, MAPK3, NUP153, NUP214, PIAS4, PPM1A, SMAD2, SMAD3, SMAD4, TGFBRAP1, UBE2I

Pathway: Regulation of cytoplasmic and nuclear SMAD2/3 signaling